# centrosomal protein CEP192
KEGG ortholog K16725
Symbol: CEP192

Functional classification
KEGG Orthology (KO) > Brite Hierarchies > Protein families: metabolism > Protein phosphatases and associated proteins
KEGG Orthology (KO) > Brite Hierarchies > Protein families: genetic information processing > Chromosome and associated proteins
Protein phosphatases and associated proteins > Protein serine/threonine phosphatases > Phosphoprotein phosphatases (PPPs) > Protein phosphatase-1 > PP1-interacting proteins (PIPs)
Chromosome and associated proteins > Eukaryotic type > Centrosome formation proteins > Centrosome duplication proteins > Regulators of centriole replication

Genes in model organisms
Homo sapiens (human): CEP192
Mus musculus (house mouse): Cep192
Rattus norvegicus (rat): Cep192
Danio rerio (zebrafish): cep192

References
Gomez-Ferreria MA et al. Human Cep192 is required for mitotic centrosome and spindle assembly. Curr Biol 17:1960-6 (2007) doi:10.1016/j.cub.2007.10.019
